Malt1 (MGI:MGI:2445027)
GO-CAM causal activity model. Organism: Mus musculus.

Annotated activities:
- Malt1 acts causally upstream of or within response to fungus [mutant phenotype: PMID 16862125]
- Malt1 acts causally upstream of or within regulation of apoptotic process [sequence orthology: PMID 12819136]
- Malt1 acts causally upstream of or within regulation of T cell receptor signaling pathway [mutant phenotype: PMID 14614861]
- Malt1 acts causally upstream of or within T cell proliferation [mutant phenotype: PMID 14576442]
- Malt1 acts causally upstream of or within B cell activation [mutant phenotype: PMID 14576442]
- Malt1 acts causally upstream of or within B-1 B cell differentiation [mutant phenotype: PMID 14614861]
- Malt1 acts causally upstream of or within positive regulation of T cell activation [mutant phenotype: PMID 14614861]
- Malt1 acts causally upstream of or within canonical NF-kappaB signal transduction [automatically integrated combinatorial: PMID 12819136]
- Malt1 acts causally upstream of or within positive regulation of canonical NF-kappaB signal transduction [mutant phenotype: PMID 14614861]
- Malt1 acts causally upstream of or within apoptotic process [automatically integrated combinatorial: PMID 12819136]
- Malt1 has protein binding; input Bcl10 [physical interaction: PMID 16495340]